Drug: Gusacitinib hydrochloride (USAN)
KEGG drug D11677

## Properties
* Formula: C24H28N8O2. HCl
* Exact mass: 496.2102
* Mol weight: 496.99

## Efficacy
* Antineoplastic

## Targets
* JAK1
* JAK2
* JAK3
* SYK

## Pathways of the targets
* PI3K-Akt signaling pathway (hsa04151)
* JAK-STAT signaling pathway (hsa04630)

## Class
* Antineoplastic
* DG01918  Tyrosine kinase inhibitor
* Anti-inflammatory
* DG01985  Disease modifying anti-rheumatic drug (DMARD)
* DG02020  JAK inhibitor

## Classification
* Drug groups > Antineoplastic > DG01918  Tyrosine kinase inhibitor > DG03080  Gusacitinib
* Drug groups > Anti-inflammatory > DG01985  Disease modifying anti-rheumatic drug (DMARD) > DG02020  JAK inhibitor > DG03080  Gusacitinib
* Target-based classification of drugs > Protein kinases > Non-receptor tyrosine kinases > SYK family > SYK
* Target-based classification of drugs > Protein kinases > Non-receptor tyrosine kinases > JAK family > JAK1
* Target-based classification of drugs > Protein kinases > Non-receptor tyrosine kinases > JAK family > JAK2
* Target-based classification of drugs > Protein kinases > Non-receptor tyrosine kinases > JAK family > JAK3

## Comment
* Chemical structure group: DG03080

## Cross-references
* CAS: 2228989-14-6
* PubChem: 405226544
